Reaction: acetyl-CoA:D-amino-acid N-acetyltransferase
KEGG reaction R03903

Equation
Acetyl-CoA + D-Phenylalanine <=> CoA + N-Acetyl-D-phenylalanine

Compounds
CoA (C00010, C21H36N7O16P3S)
Acetyl-CoA (C00024, C23H38N7O17P3S)
D-Phenylalanine (C02265, C9H11NO2)
N-Acetyl-D-phenylalanine (C05620, C11H13NO3)

Substrate-product pairs
CoA / Acetyl-CoA (RC00004)
D-Phenylalanine / N-Acetyl-D-phenylalanine (RC00064)

Pathways
D-Amino acid metabolism (map00470)
Metabolic pathways (map01100)

Enzymes
D-amino-acid N-acetyltransferase (EC 2.3.1.36)

Orthologs
D-amino-acid N-acetyltransferase (HPA3, K18852): budding yeast HPA3, HPA2
